TUBB2B (tubulin, beta 2B)
Signalling relations curated in SPIKE. Organism: Homo sapiens.

Member of: Tubulin beta (family); tubulin, beta (family)
Interacts with: MAP3K14 (Y2H) [PMID 14743216, 17145710]; RIPK3 (Y2H) [PMID 14743216, 17145710]; MAP3K1 (Y2H) [PMID 14743216, 17145710]; RELA (Y2H) [PMID 14743216, 17145710]; TNFRSF1A (Y2H) [PMID 14743216, 17145710]; IKBKB (Y2H) [PMID 14743216, 17145710]; NFKB1 (IP) [PMID 14743216]; MAP3K3 (Y2H) [PMID 14743216, 17145710]; TRAF6 (Y2H) [PMID 14743216, 17145710]; MAP3K7 (Y2H) [PMID 14743216, 17145710]; TAB1 (Y2H) [PMID 14743216, 17145710]; RIPK2 (Y2H) [PMID 14743216, 17145710]; TNFRSF1B (Y2H) [PMID 14743216, 17145710]; NFKB2 (Y2H) [PMID 14743216, 17145710]